dracorhodin
Homo sapiens, Comparative Toxicogenomics Database, MeSH C060327

Dracorhodin analog results in increased phosphorylation of protein:
- MAPK14, MAPK8, MAPK9, TP53 (PMID 15684474)
- MAPK1, MAPK3 (PMID 16864444)

Dracorhodin analog results in increased activity of protein:
- CASP1, CASP3, CASP8, CASP9 (PMID 15215653)

Dracorhodin analog results in increased cleavage of protein:
- CASP3, CASP8 (PMID 15813022)
- DFFA, PARP1 (PMID 15215653)

Dracorhodin analog results in increased expression of protein:
- CDKN1A, TP53 (PMID 15684474)
- BAX (PMID 15215653)

Dracorhodin analog results in decreased expression of protein:
- BCL2 (PMID 15684474)
- BCL2L1 (PMID 15215653)

Interactions in context:
- 2-(2-amino-3-methoxyphenyl)-4H-1-benzopyran-4-one inhibits the reaction [dracorhodin analog results in increased phosphorylation of MAPK1 protein] (PMID 16864444)
- SB 203580 inhibits the reaction [dracorhodin analog results in increased phosphorylation of MAPK14 protein] (PMID 16864444)
- 2-(2-amino-3-methoxyphenyl)-4H-1-benzopyran-4-one inhibits the reaction [dracorhodin analog results in increased phosphorylation of MAPK3 protein] (PMID 16864444)
- pyrazolanthrone inhibits the reaction [dracorhodin analog results in increased phosphorylation of MAPK8 protein] (PMID 16864444)
